lipoic acid synthetase (LIP5, UniProt P32875)

Organism: Saccharomyces cerevisiae S288C
EC: 2.8.1.8

Function:
Catalyzes the radical-mediated insertion of two sulfur atoms into the C-6 and C-8 positions of the octanoyl moiety bound to the lipoyl domains of lipoate-dependent enzymes, thereby converting the octanoylated domains into lipoylated derivatives.

Reactions catalysed:
Octanoyl-[acyl-carrier protein]  + S-Adenosylmethionine + a sulfur donor => Lipoyl-ACP + L-Methionine + Deoxyadenosine
2 a sulfur donor + Protein N6-(octanoyl)lysine + 2 S-Adenosylmethionine => 2 L-Methionine + Protein N6-(lipoyl)lysine + 2 Deoxyadenosine